A pathway in Homo sapiens.

How the pathway is wired:
- L-Arginine is converted to Nitric oxide (catalysed by (NOS1, NOS3, NOS2))
- Nitric oxide leads to [NO-signaling]
- Nitric oxide is converted to Nitrogen dioxide
- Nitrogen dioxide is converted to Nitric oxide
- Nitrogen dioxide is converted to Nitrooxidanyl
- Nitrogen dioxide inhibits Carboxyl anhydrase (PMID 8074175)
- Nitrogen dioxide leads to Urinary excretion (catalysed by Carboxyl anhydrase)
- Nitrooxidanyl leads to Urinary excretion
- Urinary excretion leads to Nitrogen dioxide (catalysed by Carboxyl anhydrase)
- L-arginine residue is converted to Nω,Nω-dimethyl-L-arginine residue (catalysed by (PRMT1, PRMT2, PRMT3, CARM1, PRMT5, PRMT6, PRMT7, PRMT8))
- Nω,Nω-dimethyl-L-arginine residue is converted to Nω,Nω- dimethyl- L- arginine (catalysed by Proteases)
- Nω,Nω-dimethyl-L-arginine residue is converted to Nω,N'ω-dimethyl-L-arginine (catalysed by Proteases)
- Nω,Nω- dimethyl- L- arginine is converted to Dimethylamine (catalysed by (DDAH1, DDAH2))
- Dimethylamine leads to Urinary excretion
- Nω,N'ω-dimethyl-L-arginine leads to Urinary excretion

Members (13): NOS1, DDAH1, DDAH2, PRMT1, PRMT2, PRMT3, CARM1, PRMT5, PRMT6, PRMT7, PRMT8, NOS3, NOS2

Compounds: L-Arginine (ChEBI 16467), Nω,Nω- dimethyl- L- arginine (ChEBI 17929), L-arginine residue (ChEBI 29952), Nitric oxide (ChEBI 16480), Nitrogen dioxide (ChEBI 33101), Nitrooxidanyl (ChEBI 29329), Dimethylamine (ChEBI 17170), Nω,N'ω-dimethyl-L-arginine (ChEBI 25682), Nω,Nω-dimethyl-L-arginine residue (ChEBI 61896)

This is the pathway: Nitric oxide metabolism in cystic fibrosis
Organism: Homo sapiens. WikiPathways WP4947.
Classified as: disease pathway; cystic fibrosis; nitric oxide mediated signaling pathway

This pathway describes the NO metabolism in cystic fibrosis (CF) and is based on Figure 1 of Brinkmann et al. 2020.

Linked pathways: NO-signaling
References:
- Brinkmann F et al. (2020) Activated L-Arginine/Nitric Oxide Pathway in Pediatric Cystic Fibrosis and Its Association with Pancreatic Insufficiency, Liver Involvement and Nourishment: An Overview and New Results. J Clin Med. PMID 32604946
- Zhao H et al. (1994) Transport and interaction of nitrogen oxides and NO2 with CO2-HCO3- transporters in pancreatic acini. Am J Physiol. PMID 8074175